Text mining of the figure suggests these Homo sapiens genes: TLR2, MYD88, MAL

Caption: Manipulation of neutrophil function by P. gingivalis. (A) Model of chemokine paralysis. Under homeostatic conditions, oral bacteria are kept at bay by steady recruitment of neutrophils following a gradient of IL-8 production by the gingival epithelium. P. gingivalis can manipulate the IL-8 gradient by secreting SerB, an enzyme that dephosphorylates the p65 subunit of NF-κB thereby inhibiting translocation into the nucleus and preventing IL-8 transcription. The result is chemokine paralysis that disrupts the recruitment of neutrophils into the junctional epithelium and control of the outgrowth of oral bacteria. (B) Model of Neutrophil subversion by P. gingivalis that leads to dysbiotic inflammation. Due to C5a ligand generation by Arg-specific gingipains coupled with potent TLR2 agonists (e.g., lipoproteins), P. gingivalis is able to co-activate C5aR and TLR2 resulting in Smurf1-dependent MyD88 degradation thus preventing an antimicrobial response. This signaling event also induces Mal- and PI3K-dependent inhibition of RhoA, thereby preventing phagocytosis while the same subversive pathway mediates inflammatory responses. In total, P. gingivalis can successfully decouple antimicrobial killing from a nutritionally favorable inflammatory response in neutrophils. This mechanism provides bystander support to neighboring bacteria.
Paper: Porphyromonas gingivalis virulence factors involved in subversion of leukocytes and microbial dysbiosis. Camille Zenobia, et al. Virulence. 2015 Apr;6(3):236-243. PMC4601496, F1
Pathway figure: Manipulation of neutrophil function by P
